Reaction catalysed:
- UDP-alpha-D-glucose = UDP-alpha-D-galactose
Rhea reactions: UDP-alpha-D-glucose = UDP-alpha-D-galactose (RHEA:22168)
Cofactors recorded on its proteins: NAD(+) (61)
Pathways recorded on its proteins:
- Carbohydrate metabolism; galactose metabolism (59)
- Carbohydrate metabolism; hexose metabolism (5)
- Glycan metabolism; exopolysaccharide biosynthesis (3)
- Nucleotide-sugar biosynthesis; UDP-L-arabinose biosynthesis; UDP-L-arabinose from UDP-alpha-D-xylose (3)
- Cell wall biogenesis; cell wall polysaccharide biosynthesis (3)
- Cell wall biogenesis; teichoic acid biosynthesis (1)
- Bacterial outer membrane biogenesis; LPS O-antigen biosynthesis (1)

Swiss-Prot proteins (71 in 61 organisms):
- Arabidopsis thaliana (Mouse-ear cress): UGE1 (Q42605), UGE2 (Q9T0A7), UGE3 (Q8LDN8), UGE4 (Q9C7W7), UGE5 (Q9SN58)
- Azospirillum brasilense: exoB (Q59083)
- Bacillus subtilis (strain 168): galE (P55180)
- Bifidobacterium longum subsp. longum (strain ATCC 15707 / DSM 20219 / JCM 1217 / NCTC 11818 / E194b): lnpD (E8MF10)
- Bos taurus (Bovine): GALE (Q3T105)
- Caenorhabditis elegans: gale-1 (Q564Q1)
- Candida maltosa (Yeast): GAL10 (P56600)
- Corynebacterium diphtheriae (strain ATCC 700971 / NCTC 13129 / Biotype gravis): galE (P33119)
- Corynebacterium glutamicum (strain ATCC 13032 / DSM 20300 / JCM 1318 / BCRC 11384 / CCUG 27702 / LMG 3730 / NBRC 12168 / NCIMB 10025 / NRRL B-2784 / 534): galE (Q45291)
- Cyamopsis tetragonoloba (Guar) (Cluster bean): O65780, O65781
- Dictyostelium discoideum (Social amoeba): galE (Q553X7)
- Drosophila melanogaster (Fruit fly): Gale (Q9W0P5)
- Erwinia amylovora (Fire blight bacteria): galE (P35673)
- Escherichia coli (strain K12): galE (P09147)
- Haemophilus influenzae (strain ATCC 51907 / DSM 11121 / KW20 / Rd): galE (P24325)
- Halalkalibacterium halodurans (strain ATCC BAA-125 / DSM 18197 / FERM 7344 / JCM 9153 / C-125) (Bacillus halodurans): galE (Q9KDV3)
- Homo sapiens (Human): GALE (Q14376)
- Klebsiella pneumoniae: galE (P45602)
- Kluyveromyces lactis (strain ATCC 8585 / CBS 2359 / DSM 70799 / NBRC 1267 / NRRL Y-1140 / WM37) (Yeast) (Candida sphaerica): GAL10 (P09609)
- Lacticaseibacillus casei (Lactobacillus casei): galE (O84903)
- Lactobacillus helveticus (Lactobacillus suntoryeus): galE (Q7WTB1)
- Mannheimia haemolytica (Pasteurella haemolytica): galE (Q59678)
- Methanocaldococcus jannaschii (strain ATCC 43067 / DSM 2661 / JAL-1 / JCM 10045 / NBRC 100440) (Methanococcus jannaschii): MJ0211 (Q57664)
- Mus musculus (Mouse): Gale (Q8R059)
- Mycobacterium tuberculosis (strain ATCC 25618 / H37Rv): galE1 (P9WN67)
- Mycobacterium tuberculosis (strain CDC 1551 / Oshkosh): galE1 (P9WN66)
- Mycolicibacterium smegmatis (strain ATCC 700084 / mc(2)155) (Mycobacterium smegmatis): MSMEG_6142 (A0R5C5)
- Mycoplasmoides genitalium (strain ATCC 33530 / DSM 19775 / NCTC 10195 / G37) (Mycoplasma genitalium): galE (P47364)
- Mycoplasmoides pneumoniae (strain ATCC 29342 / M129 / Subtype 1) (Mycoplasma pneumoniae): galE (P75517)
- Neisseria gonorrhoeae: galE (Q05026)
- Neisseria meningitidis serogroup A / serotype 4A (strain DSM 15465 / Z2491): galE (P56997)
- Neisseria meningitidis serogroup B (strain ATCC BAA-335 / MC58): galE (P56985)
- Neisseria meningitidis serogroup C: galE (P56986)
- Oryza sativa subsp. japonica (Rice): UGE-1 (Q8LNZ3), UGE-2 (Q6ZDJ7), UGE-3 (Q652A8), UGE-4 (Q6K2E1)
- Pachysolen tannophilus (Yeast): GAL10 (P40801)
- Pasteurella multocida (strain Pm70): galE (Q9CNY5)
- Pisum sativum (Garden pea) (Lathyrus oleraceus): GALE (Q43070), UGE1 (B0M3E8)
- Pongo abelii (Sumatran orangutan) (Pongo pygmaeus abelii): GALE (Q5R8D0)
- Rattus norvegicus (Rat): Gale (P18645)
- Rhizobium leguminosarum bv. trifolii: exoB (Q59745)
- Rhizobium meliloti (strain 1021) (Ensifer meliloti) (Sinorhizobium meliloti): exoB (P26503)
- Rickettsia akari (strain Hartford): capD (A8GN21)
- Rickettsia bellii (strain OSU 85-389): capD (A8GWP0)
- Rickettsia bellii (strain RML369-C): capD (Q1RIM4)
- Rickettsia canadensis (strain McKiel): capD (A8EZA9)
- Rickettsia conorii (strain ATCC VR-613 / Malish 7): capD (Q92IG3)
- Rickettsia felis (strain ATCC VR-1525 / URRWXCal2) (Rickettsia azadi): capD (Q4UM33)
- Rickettsia massiliae (strain Mtu5): capD (A8F1A5)
- Rickettsia prowazekii (strain Madrid E): capD (Q9ZDJ5)
- Rickettsia rickettsii (strain Sheila Smith): capD (A8GRN9)
- Rickettsia typhi (strain ATCC VR-144 / Wilmington): capD (Q8L2J6)
- Saccharomyces cerevisiae (strain ATCC 204508 / S288c) (Baker's yeast): GAL10 (P04397)
- Salmonella typhi: galE (Q56093)
- Salmonella typhimurium (strain LT2 / SGSC1412 / ATCC 700720): galE (P22715)
- Schizosaccharomyces pombe (strain 972 / ATCC 24843) (Fission yeast): gal10 (Q9HDU3), uge1 (Q9Y7X5)
- Streptococcus mutans serotype c (strain ATCC 700610 / UA159): galE (P96995)
- Streptococcus thermophilus: galE (P21977)
- Streptomyces lividans: galE (P13226)
- Vibrio cholerae: galE (Q56623)
- Yersinia enterocolitica: galE (Q57301)
- Yersinia pestis: galE (Q9F7D4)

This is EC 5.1.3.2, UDP-glucose 4-epimerase.
Other names: galactowaldenase; UDP-galactose 4-epimerase; uridine diphosphate galactose 4-epimerase; uridine diphospho-galactose-4-epimerase
Class: Isomerases (EC 5.-.-.-) > Racemases and epimerases (EC 5.1.-.-) > Acting on carbohydrates and derivatives (EC 5.1.3.-)
Comments:
- Also acts on UDP-2-deoxyglucose.
